COPI-mediated anterograde transport

Organism: Homo sapiens
Source: Reactome R-HSA-6807878

Part of: ER to Golgi Anterograde Transport

The ERGIC (ER-to-Golgi intermediate compartment, also known as vesicular-tubular clusters, VTCs) is a stable, biochemically distinct compartment located adjacent to ER exit sites (Ben-Tekaya et al, 2005; reviewed in Szul and Sztul, 2011). The ERGIC concentrates COPII-derived cargo from the ER for further anterograde transport to the cis-Golgi and also recycles resident ER proteins back to the ER through retrograde traffic. Both of these pathways appear to make use of microtubule-directed COPI-coated vesicles (Pepperkok et al, 1993; Presley et al, 1997; Scales et al, 1997; Stephens and Pepperkok, 2002; Stephens et al, 2000; reviewed in Lord et al, 2001; Spang et al, 2013).
PMID: 15632110, 10825291, 22013193, 9323141, 23732476, 8334707, 23378591, 9288971

Steps in order:

1. RAB1:GTP recruits GBF1 to the ERGIC
In its GTP-bound active state, RAB1 recruits the ARF GEF GBF1 to the ERGIC (Monetta et al, 2007). GBF1 is the only ARF activator required for the formation of COPI coats, and it therefore has roles in the anterograde ERGIC-to-cis-Golgi pathway as well as in COPI-mediated retrograde transport within the Golgi and back to the ERGIC and ER (Kawamoto et al, 2002; Szul et al, 2005; Zhao et al, 2006; Szul et al, 2007; reviewed in Szul and Sztul, 2011). GBF1 activates ARF4 which is concentrated at the ERGIC compartment, but also ARF1 and ARF5 which have more generalized localization within the secretory pathway (Volpicelli-Daley et al, 2005; Chun et al, 2008; reviewed in D'Souza-Schorey and Chavrier, 2006). GBF1 also interacts with the USO1 homodimer, a long coiled-coil tethering factor (Garcia-Mata and Sztul, 2003).
Inputs: GBF1(1-1860) [cytosol] + RAB1:GTP [endoplasmic reticulum-Golgi intermediate compartment membrane] + USO1 homodimer [cytosol]
Outputs: RAB1:GTP:GBF1:USO1 [endoplasmic reticulum-Golgi intermediate compartment membrane]
Where:
  RAB1:GTP = complex of GTP, RAB1
  RAB1 = any of RAB1B, RAB1A
  USO1 homodimer = complex of 2 USO1
  RAB1:GTP:GBF1:USO1 = complex of GBF1(1-1860), RAB1:GTP, USO1 homodimer
PMID: 16926190, 16030262, 22013193, 12047556, 17956946, 12634853, 15813748, 18524849, 16633337, 17429068
Next: step 2

2. GBF1 recruits ARF:GDP to the ERGIC
GBF1 recruits inactive ARF:GDP complexes to the ERGIC (Monetta et al, 2007). There are 5 known ADP-ribosylation factor proteins (ARFs) in the human cell. Class I members ARF1 and ARF 3 are expressed at high levels and broadly distributed through the secretory system, while Class II members ARF4 and ARF5 are expressed at lower levels, with ARF4 showing the most specific localization to the ERGIC compartment. ARF6, the single Class III ARF, appears to function more specifically in endocytosis and actin dynamics (Chun et al, 2008; reviewed in D'Souza-Schorey and Chavrier, 2006; Szul and Sztul, 2011). There is conflicting evidence regarding what ARF(s) is required at the ERGIC membrane. GBF1 has been shown to activate ARF1, 4, and 5, but not ARF3, while single and pairwise knockdown of ARF1, 3, 4 and 5 suggests that although no single ARF is responsible for any given step in the secretory pathway, ARF1 and ARF3 contribute most specifically to the ERGIC-Golgi step (Manolea et al, 2010; Volpicelli-Daley et al, 2005). Recruitment of ARF at may also be facilitated by interaction with p24 family members (Gommel et al, 2001; reviewed in Schuiki and Volchuk, 2012).
Inputs: RAB1:GTP:GBF1:USO1 [endoplasmic reticulum-Golgi intermediate compartment membrane] + ARF:GDP [cytosol]
Outputs: RAB1:GTP:GBF1:USO1:ARF:GDP [endoplasmic reticulum-Golgi intermediate compartment membrane]
Where:
  ARF:GDP = complex of GDP, ARFs
  ARFs = any of ARF4 {N-myristoylglycine at 2}, ARF5, Arf1, ARF3
  RAB1:GTP:GBF1:USO1:ARF:GDP = complex of RAB1:GTP:GBF1:USO1, ARF:GDP
PMID: 16030262, 22013193, 25436559, 20357002, 11726511, 18524849, 16633337, 17429068
Next: step 3

3. GBF1 stimulates ARF nucleotide exchange
GBF1 facilitates the exchange of GDP for GTP, activating ARF (Niu et al, 2005; Szul et al, 2005; Szul et al, 2007; Kawamoto et al, 2002; reviewed in Szul and Sztul, 2011).
Inputs: RAB1:GTP:GBF1:USO1:ARF:GDP [endoplasmic reticulum-Golgi intermediate compartment membrane] + ATP [cytosol]
Outputs: RAB1:GTP:GBF1:USO1:ARF:GTP [endoplasmic reticulum-Golgi intermediate compartment membrane] + ADP [cytosol]
Enzyme or catalyst: RAB1:GTP:GBF1:USO1:ARF:GDP [endoplasmic reticulum-Golgi intermediate compartment membrane], guanyl-nucleotide exchange factor activity (active unit: GBF1(1-1860))
Where:
  RAB1:GTP:GBF1:USO1:ARF:GTP = complex of RAB1:GTP:GBF1:USO1, ARF:GTP
  ARF:GTP = complex of GTP, ARFs
PMID: 22013193, 12047556, 17956946, 15616190, 15813748
Next: step 4

4. Active ARF recruits coatomer
Activation of ARF is tightly linked to the recruitment of the COPI coat (Donaldson et al, 1991; Serafini et al, 1991; Donaldson et el, 1992; Palmer et al, 1993; reveiwed in Szul and Sztul, 2011). Studies in yeast and in mammalian cells support a direct interaction between the GTPase and components of the COPI coat; recruitment may also be facilitated by interactions with p24 family members (Zhao et al, 1997; Zhao et al, 1999; Zhao et al, 2006; Eugster et al, 2000; Aguillera-Ramiero et al, 2008; Sun et al, 2007; Yu et al, 2012; Harter and Wieland, 1998; Bethune et al, 2006; reviewed in Popoff et al, 2011). The COPI coat consists of 7 subunits arranged in 2 subcomplexes. The inner coat is made up of a tetrameric complex consisting of the beta, gamma, zeta and delta COPI subunits, while the outer coat is a trimer consisting of the alpha, beta prime and epsilon subunits (Eugster et al, 2000; Waters et al, 1991). Both of the zeta and gamma subunits have 2 isoforms with different subcellular locations, suggesting that different COPI coats may mediate different steps of the secretory pathway (Moelleken et al, 2007). Unlike the case for COPII or clathrin coats, all components of the COPI coat are recruited simultaneously as a preformed heptameric complex (Hara-Kuge et al, 1994)
Inputs: RAB1:GTP:GBF1:USO1:ARF:GTP [endoplasmic reticulum-Golgi intermediate compartment membrane] + coatomer [cytosol]
Outputs: RAB1:GTP:GBF1:USO1:ARF:GTP:coatomer [endoplasmic reticulum-Golgi intermediate compartment membrane]
Where:
  coatomer = complex of tetrameric coatomer complex, trimeric coatomer complex
  tetrameric coatomer complex = complex of COPB1, COPZ1,2, ARCN1, COPG1,2
  COPZ1,2 = any of COPZ2, COPZ1
  COPG1,2 = any of COPG2, COPG1
  trimeric coatomer complex = complex of COPA, COPB2, COPE
  RAB1:GTP:GBF1:USO1:ARF:GTP:coatomer = complex of RAB1:GTP:GBF1:USO1:ARF:GTP, coatomer
PMID: 17360540, 10318838, 8132710, 16940185, 8505331, 10921873, 1680566, 17451557, 16926190, 18283113, 22304919, 9751720, 1957170, 22013193, 21844168, 1631136, 9114004, 1898986
Next: step 5

5. ARFGAP, cargo, v-SNAREs and p24 proteins bind nascent COPI complex
Binding and polymerization of the coatomer (the COPI coat) is coordinated with the incorporation of cargo proteins and Golgi-targeting snares, as well as with recruitment of ARFGAP proteins (Letourneur et al, 1994; Nagahama et al,1996; Bremser et al, 1999).
Typical model cargo for COPI-mediated trafficking includes the viral glycoprotein VSV-G and proinsulin as well as the KDEL receptors, which bind and recycle ER-resident proteins and which themselves must be returned to post-ER compartments (Cosson and Letourner, 1994; Ben-Tekaya et al, 2005; Majoul et al, 2001; Orci et al, 1997, Bremser et al, 1999; Presley et al, 1997; reviewed in Beck et al, 2009).
Other protein components of the COPI vesicle include the p24 family of proteins, which serve diverse roles in the early secretory pathway (reviewed in Schuiki and Volchuk, 2012). Oligomeric p24 proteins interact with ADP-bound ARF and components of the COPI coat, contributing to coatomer recruitment and oligomerization (Gommel et al, 2001; Majoul et al, 2001; Bethune et al, 2006; Harter and Wieland, 1998; Langer et al, 2008; Reinhard et al, 1999). The p24 proteins also act as cargo receptors for various proteins destined for packaging in COPI vesicles; these include GPI-anchored transmembrane proteins, WNT ligands and some G-protein coupled receptors (Takida et al, 2008; Bonnon et al, 2010; Luo et al, 2011; Beuchling et al, 2011; Wang and Kazanietz, 2002; reviewed in Schuiki and Volchuk, 2012). Finally, the p24 proteins contribute to COPI coat disassembly by restricting ARF GTPase activity until cargo has been loaded (Goldberg, 2000; Lanoix et al, 2001).
ARFGAPs are recruited to the budding vesicle through direct interaction with active ARF, the cytoplasmic tails of cargo proteins and with components of the COPI coat (Goldberg, 2000; Majoul et al, 2001; Aoe et al, 1997; Kliouchnikov et al, 2009; Luo et al, 2009). Stimulation of ARF GTPase activity is coordinated with cargo recruitment to ensure that only cargo-loaded vesicles are produced (Goldberg, 2000; Luo et al, 2009).
Mammalian cells have 3 ARFGAPs that appear to be involved in COPI-mediated traffic, ARFGAP1,2 and 3 (Frigerio et al, 2007; Liu et al, 2001; Kahn et al, 2008). ARFGAP1 has a ALPS domain that recognizes membrane curvature and that is required for the GTPase stimulating activity of the protein, suggesting a mechanism for coordinating ARF1-mediated GTP hydrolysis with vesicle formation (Bigay et al, 2003; Mesmin et al, 2007). ARFGAP 2 and 3 do not contain this motif, and their activity is dependent upon interaction with coatomer (Weimar et al 2008; Kliouchnikov et al, 2009; Luo et al, 2009).
Finally, there is evidence that components of the ankyin/spectrin skeleton may be incorporated in the nascent COPI vesicle, acting as a bridge between cargo proteins and the dynein-dynactin complex required for their transport to the Golgi (Devarajan et al, 1997; Godi et al, 1998; Holleran et al, 1996; Holleran et al, 2001).
Inputs: RAB1:GTP:GBF1:USO1:ARF:GTP:coatomer [endoplasmic reticulum-Golgi intermediate compartment membrane] + Ankyrin [cytosol] + PalmC-YKT6 [endoplasmic reticulum-Golgi intermediate compartment membrane] + ERGIC-to-cis-Golgi cargo [endoplasmic reticulum-Golgi intermediate compartment membrane] + ARFGAP1,2,3 [cytosol] + p24 dimers [endoplasmic reticulum-Golgi intermediate compartment membrane] + Spectrin tetramer [cytosol]
Outputs: RAB1:GTP:GBF1:USO1:ARF:GTP:coatomer:ARFGAP1,2,3:PalmC-YKT6:p24 dimers:cargo:spectrin:ankyrin [endoplasmic reticulum-Golgi intermediate compartment membrane]
Where:
  Ankyrin = any of ANK1, ANK2, ANK3
  PalmC-YKT6: with S-palmitoyl-L-cysteine at 194
  ERGIC-to-cis-Golgi cargo = any of KDELR1, 6xHC-INS(25-110), BET1, GPI-CD55, TMED2:TMED10 tetramer:GPI-CD59, GPI-FOLR1, KDELR2, KDELR3
  6xHC-INS(25-110): with L-cystine (cross-link) at 31, L-cystine (cross-link) at 43, L-cystine (cross-link) at 95
  GPI-CD55: with L-serine amide at 353
  TMED2:TMED10 tetramer:GPI-CD59, GPI-FOLR1 = complex of GPI-CD59, GPI-FOLR1, TMED2:TMED10 tetramer
  GPI-CD59, GPI-FOLR1 = any of GPI-CD59, GPI-FOLR1
  GPI-CD59: with L-asparagine amide at 102
  GPI-FOLR1: with L-serine amide at 201
  TMED2:TMED10 tetramer = complex of 2 TMED10, 2 TMED2
  ARFGAP1,2,3 = any of ARFGAP2, ARFGAP1, ARFGAP3
  p24 dimers = any of TMED10 dimer, TMED2 dimer, TMED3 dimer, TMED7 dimer, TMED9 dimer
  TMED10 dimer = complex of 2 TMED10
  TMED2 dimer = complex of 2 TMED2
  TMED3 dimer = complex of 2 TMED3
  TMED7 dimer = complex of 2 TMED7
  TMED9 dimer = complex of 2 TMED9
  Spectrin tetramer = complex of 2 SPTA:SPTB
  SPTA:SPTB = complex of Spectrin alpha chain, Spectrin beta chain
  Spectrin alpha chain = any of SPTA1, SPTAN1
  Spectrin beta chain = any of SPTB, SPTBN1, SPTBN2, SPTBN4, SPTBN5
  RAB1:GTP:GBF1:USO1:ARF:GTP:coatomer:ARFGAP1,2,3:PalmC-YKT6:p24 dimers:cargo:spectrin:ankyrin = complex of RAB1:GTP:GBF1:USO1:ARF:GTP:coatomer, Ankyrin, PalmC-YKT6, ERGIC-to-cis-Golgi cargo, ARFGAP1,2,3, p24 dimers, Spectrin tetramer
PMID: 9990005, 15632110, 17927562, 20427317, 16940185, 14654841, 11726511, 21219331, 10761932, 19015319, 11748249, 9288971, 16633337, 9751720, 19109418, 10052452, 18809720, 22094269, 8001155, 19296914, 8991093, 17760859, 9380700, 11689559, 18182008, 25436559, 17253781, 8636227, 9671725, 8128252, 9244307, 19631211, 11172815, 11461920, 9405360, 11703931
Next: step 6

6. ARFGAPs stimulate ARF GTPase activity
The ARFGAP proteins stimulates ARF GTPase activity, promoting the release of the nascent COPI vesicle from the membrane and release of ARF:ADP (Tanigawa et al, 1993; reviewed in Beck et al, 2009; East and Kahn, 2011). Although this reaction shows their dissociation, it is not clear whether ARFGAPs persist on the COPI vesicle after GTP hydrolysis, nor is it known when GBF is released from the nascent COPI vesicle.
Inputs: RAB1:GTP:GBF1:USO1:ARF:GTP:coatomer:ARFGAP1,2,3:PalmC-YKT6:p24 dimers:cargo:spectrin:ankyrin [endoplasmic reticulum-Golgi intermediate compartment membrane]
Outputs: GBF1(1-1860) [cytosol] + ARF:GDP [cytosol] + ARFGAP1,2,3 [cytosol] + RAB1:GTP:USO1:coatomer:PalmC-YKT6:p24 dimers:cargo:spectrin:anykrin [transport vesicle]
Enzyme or catalyst: RAB1:GTP:GBF1:USO1:ARF:GTP:coatomer:ARFGAP1,2,3:PalmC-YKT6:p24 dimers:cargo:spectrin:ankyrin [endoplasmic reticulum-Golgi intermediate compartment membrane], GTPase activity (active unit: ARFs) (EC 3.6.5.-)
Where:
  RAB1:GTP:USO1:coatomer:PalmC-YKT6:p24 dimers:cargo:spectrin:anykrin = complex of ERGIC-to-cis-Golgi cargo, Ankyrin, p24 dimers, PalmC-YKT6, RAB1:GTP:USO1:coatomer, Spectrin tetramer
  RAB1:GTP:USO1:coatomer = complex of RAB1:GTP:USO1, coatomer
  RAB1:GTP:USO1 = complex of USO1 homodimer, RAB1:GTP
PMID: 8253837, 20637885, 19631211
Next: step 7

7. ERGIC-to-Golgi vesicles bind dynein:dynactin
Unlike COPII-mediated traffic from the ER, COPI traffic to the Golgi is microtubule- and dynein-dependent (Scales et al, 1997; Presley et al, 1997; Ben-Tekaya et al, 2005). Recruitment of the dynein:dynactin complex may in turn rely on interaction with the ankyrin-spectrin network, which may contact integral membrane cargo proteins as they are incorporated into nascent COPI vesicles (Devarajan et al, 1997; Godi et al, 1998; Holleran et al, 1996; Holleran et al, 2001). Although not depicted in this reaction, dynein-dependent vesicle transport is energy dependent.
Inputs: Dynein:Dynactin:microtubule [cytosol] + RAB1:GTP:USO1:coatomer:PalmC-YKT6:p24 dimers:cargo:spectrin:anykrin [transport vesicle]
Outputs: RAB1:GTP:USO1 coatomer:PalmC-YKT6:p24 dimers:cargo:anykrin:spectrin:dynein:dynactin:microtubules [transport vesicle]
Where:
  Dynein:Dynactin:microtubule = complex of Dynactin, Microtubule, Dynein complex
  Dynactin = complex of Dynactin rod, Dynactin arm
  Dynactin rod = complex of CAPZ, Arp1 octameric polymer, Arp11:p62:p25:p27
  CAPZ = any of CAPZA1:CAPZB, CAPZA2:CAPZB, CAPZA3:CAPZB
  CAPZA1:CAPZB = complex of CAPZA1, CAPZB
  CAPZA2:CAPZB = complex of CAPZB, CAPZA2
  CAPZA3:CAPZB = complex of CAPZA3, CAPZB
  Arp1 octameric polymer = complex of 8 ACTR1A
  Arp11:p62:p25:p27 = complex of ACTR10, Pointed end complex
  Pointed end complex = complex of DCTN4, DCTN5, DCTN6
  Dynactin arm = complex of DCTN1 dimer, Dynactin shoulder
  DCTN1 dimer = complex of 2 DCTN1
  Dynactin shoulder = complex of Dynamitin tetramer, DCTN3 dimer
  Dynamitin tetramer = complex of 4 DCTN2
  DCTN3 dimer = complex of 2 DCTN3
  Microtubule = complex of 13 Microtubule protofilament
  Dynein complex = complex of 2 DLCs, 2 DLIs, DHC dimer, 2 DICs
  DLCs = any of DYNLL1, DYNLL2
  DLIs = any of DYNC1LI2, DYNC1LI1
  DHC dimer = complex of 2 DYNC1H1
  DICs = any of DYNC1I1, DYNC1I2
  RAB1:GTP:USO1 coatomer:PalmC-YKT6:p24 dimers:cargo:anykrin:spectrin:dynein:dynactin:microtubules = complex of Dynein:Dynactin:microtubule, RAB1:GTP:USO1:coatomer:PalmC-YKT6:p24 dimers:cargo:spectrin:anykrin
PMID: 15632110, 9323141, 8991093, 9671725, 9288971, 9380700, 11461920
Next: step 8

8. Vesicle is tethered through binding GOLGA2:GORASP1, GOLGB1 and the COG complex
Vesicles tethering at the cis-Golgi is mediated both by long coiled-coil tethers and by large multisubunit complexes. Vesicle-bound USO1 homodimers associate with the Golgi localized GOLGA2:GORASP1 complex and with the Golgi-localized octameric COG tethering complex (Allan et al, 2000; Moyer et al, 2001; Weide et al, 2001; Nakamura et al, 1997; Seeman et al, 2000; Sohda et al, 2007). GOLGB1 is another Golgi localized tether that may facilitate vesicle tethering at the cis-Golgi, although it is also implicated in intra-Golgi retrograde trafficking (Linstedt and Hauri, 1993; Sonnichsen et al, 1998; Alvarez et al, 2001; Beard et al, 2005; reviewed in Appenzeller-Herzog et al, 2006). In addition to binding to USO1, the COG complex also interacts with components of the COPI coat, as well as with SNARE proteins and the TMEM115 protein (Suvorova et al, 2002; Zolov et al, 2005; Shestakova et al, 2007; Ong et al, 2014; reviewed in Willet et al, 2013).
Inputs: TMEM115 [Golgi membrane] + COG complex [Golgi membrane] + RAB1:GTP:USO1 coatomer:PalmC-YKT6:p24 dimers:cargo:anykrin:spectrin:dynein:dynactin:microtubules [transport vesicle] + GOLGB1 homodimer [Golgi membrane] + GOLGA2:GORASP1 [Golgi membrane]
Outputs: RAB1:GTP:USO1:coatomer:PalmC-YKT6:p24 dimers:cargo:spectrin:anykrin:COG complex:GOLGA2:GORASP1:GOLGB1:TMEM115 [Golgi membrane] + Dynein:Dynactin:microtubule [cytosol]
Where:
  COG complex = complex of COG2, COG3, COG4, COG1, COG7, COG8, COG5, COG6
  GOLGB1 homodimer = complex of 2 GOLGB1
  GOLGA2:GORASP1 = complex of GOLGA2, GORASP1
  RAB1:GTP:USO1:coatomer:PalmC-YKT6:p24 dimers:cargo:spectrin:anykrin:COG complex:GOLGA2:GORASP1:GOLGB1:TMEM115 = complex of TMEM115, COG complex, GOLGB1 homodimer, GOLGA2:GORASP1, RAB1:GTP:USO1:coatomer:PalmC-YKT6:p24 dimers:cargo:spectrin:anykrin
PMID: 23839779, 9150144, 9490716, 11306556, 18086915, 7691276, 24806965, 15878873, 10903204, 10679020, 16723730, 15728195, 11285137, 11035033, 17274799
Next: step 9

9. cis-Golgi t-SNAREs bind YKT6 on tethered vesicle
Membrane fusion is mediated by the zippering of a four membered anti-parallel helix bundle formed by the v-SNARE and the three t-SNARES. t-SNARE complexes that are found at the cis-Golgi include STX5:GOSR1:GOSR2, STX5:GOSR1:BET1 and STX5:GOSR1:BET1L among others (Xu et al, 2002; Zhang et al 1997; Volchuk et al, 2004; reviewed in Willet et al, 2014; Szul and Sztul, 2011)
Inputs: RAB1:GTP:USO1:coatomer:PalmC-YKT6:p24 dimers:cargo:spectrin:anykrin:COG complex:GOLGA2:GORASP1:GOLGB1:TMEM115 + cis-Golgi t-SNARES
Outputs: RAB1:GTP:USO1:coatomer:p24 dimers:cargo:spectrin:ankyrin:COG complex:GOLGA2:GORASP1:TMEM115:cis-SNARE complex
Compartment: Golgi membrane
Where:
  cis-Golgi t-SNARES = any of GOSR1:BET1L:STX5, GOSR1:GOSR2:STX5, GOSR1:BET1:STX5
  GOSR1:BET1L:STX5 = complex of GOSR1, BET1L, STX5
  GOSR1:GOSR2:STX5 = complex of GOSR1, STX5, GOSR2
  GOSR1:BET1:STX5 = complex of GOSR1, STX5, BET1
  RAB1:GTP:USO1:coatomer:p24 dimers:cargo:spectrin:ankyrin:COG complex:GOLGA2:GORASP1:TMEM115:cis-SNARE complex = complex of RAB1:GTP:USO1:coatomer:PalmC-YKT6:p24 dimers:cargo:spectrin:anykrin:COG complex:GOLGA2:GORASP1:GOLGB1:TMEM115, cis-Golgi t-SNARES
PMID: 23839779, 22013193, 9382863, 12388752, 14742712
Next: step 10

10. COPI vesicle uncoating
The mechanisms of COPI vesicle uncoating are not well established (reviewed in Szul and Sztul, 2011). Coat dissociation may be promoted by changes in protein-protein interactions upon vesicle tethering, as has been suggested for retrograde COPI-traffic to the ER (Zink et al, 2009). After uncoating and membrane fusion, the SNARE complex exists as a four-helix bundle that must be "unzipped" (dissociated) by NSF for reuse, an energetically costly event (reviewed in Hong and Lev, 2014; Sudhof and Rothman, 2009).
Inputs: RAB1:GTP:USO1:coatomer:p24 dimers:cargo:spectrin:ankyrin:COG complex:GOLGA2:GORASP1:TMEM115:cis-SNARE complex [Golgi membrane]
Outputs: TMEM115 [Golgi membrane] + RAB1:GDP [cytosol] + COG complex [Golgi membrane] + p24 dimers [Golgi membrane] + cis-Golgi cis SNARE bundle [Golgi membrane] + Ankyrin [cytosol] + coatomer [cytosol] + USO1 homodimer [cytosol] + ERGIC-to-cis-Golgi cargo [Golgi membrane] + GOLGB1 homodimer [Golgi membrane] + GOLGA2:GORASP1 [Golgi membrane] + Spectrin tetramer [cytosol]
Where:
  RAB1:GDP = complex of RAB1, GDP
  cis-Golgi cis SNARE bundle = complex of PalmC-YKT6, cis-Golgi t-SNARES
PMID: 22013193, 24119662, 19758564, 19164740
Next: step 11

11. cis-Golgi cis-SNARE binds NSF and SNAPs
After membrane fusion, the cis-SNARE complex is dissociated in an ATP-dependent fashion by the AAA protein NSF in conjunction with SNAP proteins (Mayer et al, 1996; Sollner et al, 1993; reviewed in Jahn and Scheller, 2006; Sudhof and Rothman, 2009).
Inputs: cis-Golgi cis SNARE bundle [Golgi membrane] + NSF hexamer [cytosol] + 3 SNAPs [cytosol]
Outputs: cis-SNARE:3xSNAP:NSF hexamer [Golgi membrane]
Where:
  NSF hexamer = complex of 6 NSF
  SNAPs = any of NAPA, NAPB, NAPG
  cis-SNARE:3xSNAP:NSF hexamer = complex of cis-Golgi cis SNARE bundle, NSF hexamer, 3 SNAPs
PMID: 16912714, 8620540, 8221884, 19164740
Next: step 12

12. NSF ATPase activity dissociates cis-SNARE at cis-Golgi
NSF-dependent hydrolysis of ATP is required to disassociate the cis-SNARE complex, releasing the SNAREs for further rounds of membrane fusion (Mayer et al, 1996; Muller et al, 1999; Muller et al, 2002; Otto et al, 1997; Whiteheart et al, 2004; Yu et al, 1999; Zhao et al, 2012; Shah et al, 2015; reviewed in Sudhof and Rothman, 2009).
Inputs: ATP [cytosol] + cis-SNARE:3xSNAP:NSF hexamer [Golgi membrane]
Outputs: GOSR1 [Golgi membrane] + Pi [cytosol] + STX5 [Golgi membrane] + BET1L [Golgi membrane] + GOSR2 [Golgi membrane] + PalmC-YKT6 [Golgi membrane] + BET1 [Golgi membrane]
Enzyme or catalyst: cis-SNARE:3xSNAP:NSF hexamer [Golgi membrane], ATP hydrolysis activity (EC 3.6.1.3)
PMID: 8620540, 21689688, 25492864, 9177194, 10559959, 15037235, 10445031, 19164740, 12070132

Participating genes (83): ACTR10, ACTR1A, ANK1, ANK2, ANK3, ARCN1, ARF1, ARF3, ARF4, ARF5, ARFGAP1, ARFGAP2, ARFGAP3, BET1, BET1L, CAPZA1, CAPZA2, CAPZA3, CAPZB, CD55, CD59, COG1, COG2, COG3, COG4, COG5, COG6, COG7, COG8, COPA, COPB1, COPB2, COPE, COPG1, COPG2, COPZ1, COPZ2, DCTN1, DCTN2, DCTN3, DCTN4, DCTN5, DCTN6, DYNC1H1, DYNC1I1, DYNC1I2, DYNC1LI1, DYNC1LI2, DYNLL1, DYNLL2, FOLR1, GBF1, GOLGA2, GOLGB1, GORASP1, GOSR1, GOSR2, INS, KDELR1, KDELR2, KDELR3, NAPA, NAPB, NAPG, NSF, RAB1A, RAB1B, SPTA1, SPTAN1, SPTB, SPTBN1, SPTBN2, SPTBN4, SPTBN5, STX5, TMED10, TMED2, TMED3, TMED7, TMED9, TMEM115, USO1, YKT6